# Loganate
KEGG compound C01512
Also called: Loganic acid

[Properties]
- Formula: C16H24O10
- Exact mass: 376.1369
- Mol weight: 376.36

[Reactions]
- S-Adenosyl-L-methionine + Loganate <=> S-Adenosyl-L-homocysteine + Loganin (R03554, EC 2.1.1.50)
- 7-Deoxyloganate + [Reduced NADPH---hemoprotein reductase] + Oxygen <=> Loganate + [Oxidized NADPH---hemoprotein reductase] + H2O (R05832, EC 1.14.14.85)
- Loganate + [Reduced NADPH---hemoprotein reductase] + Oxygen <=> Secologanate + [Oxidized NADPH---hemoprotein reductase] + 2 H2O (R05833, EC 1.14.19.62)
- Loganate <=> 10-Deoxygeniposidic acid (R05898)

[Pathways]
- Monoterpenoid biosynthesis (map00902)
- Biosynthesis of secondary metabolites (map01110)

[Classification]
- Lipids > PR  Prenol lipids > PR01 Isoprenoids > PR0102 C10 isoprenoids (monoterpenes) > PR010207 Iridoid, 10-alkyliridoid and secoiridoid monoterpenoids
- Phytochemical compounds > Terpenoids > Monoterpenoids (C10) > Iridoids
- Glycosides > O-glycosides > Iridoid glycosides

[Cross-references]
- CAS: 22255-40-9
- PubChem: 4678
- ChEBI: 18052 30632
- LIPIDMAPS: LMPR01020138
- KNApSAcK: C00010604
- PDB-CCD: EQV[PDBj]
- J-GLOBAL: J15.893C
